Ortholog: glyceraldehyde-3-phosphate dehydrogenase (phosphorylating), spermatogenic
KEGG ortholog K10705
Symbol: GAPDHS
EC: 1.2.1.12

## Reactions catalysed
  D-Glyceraldehyde 3-phosphate + Orthophosphate + NAD+ <=> 3-Phospho-D-glyceroyl phosphate + NADH + H+ (R01061)

## Pathways
  Glycolysis / Gluconeogenesis (map00010)
  Metabolic pathways (map01100)
  Biosynthesis of secondary metabolites (map01110)

## Functional classification
  Enzymes > 1. Oxidoreductases > 1.2  Acting on the aldehyde or oxo group of donors > 1.2.1  With NAD+ or NADP+ as acceptor > 1.2.1.12  glyceraldehyde-3-phosphate dehydrogenase (phosphorylating)

## Genes in model organisms
  Homo sapiens (human): GAPDHS
  Mus musculus (house mouse): Gapdhs
  Rattus norvegicus (rat): Gapdhs
  Danio rerio (zebrafish): gapdhs

## Cross-references
  GO: 0004365

## References
  Welch JE et al. Expression of the spermatogenic cell-specific glyceraldehyde 3-phosphate dehydrogenase (GAPDS) in rat testis. Mol Reprod Dev 73:1052-60 (2006) doi:10.1002/mrd.20235
